SynGO synapse annotation of GRIK1
GO-CAM causal activity model. Organism: Macaca mulatta.
Rationale: Postsynaptic localizations of KARs are not frequently reported. This study shows that GRIK1; GluK1; GluR5 mediates glutamatergic postsynaptic responses in DB2 and DB3b cells. This study does not include perturbation of GRIK1 expression as part of the evidence but uses a combination of protein expression (DB2 and DB3b cells express GRIK1 whereas others do not) and the fast desensitization kinetics of GRIK1-containing KARs. Fig.3: "Cone to FMB EPSCs are mediated by KARs" - Rapidly desensitizing current of Cone->FMB synaptic transmission is bocked by KAR inhibitor ACET. Fig.5: "Diverse effects of the KAR agonist, ATPA, across OFF cone bipolar cell types. " - "To further examine these functional differences, we used the KAR agonist, ATPA (Hoo et al., 1999; DeVries, 2000; Paternain et al., 2000), which in heterologous expression systems produces desensitizing currents in GluK1/5 and GluK1/2 and nondesensitizing currents in GluK2/5 heteromers (Paternain et al., 2000). In the retina, we found that paired-puff application of 10 μm ATPA, with a 15 s interval, elicited sustained inward currents in FMB, DB1, and DB3a cells for both the first and second puff (Fig. 5A-C). By contrast, responses in DB2 and DB3b cells were relatively transient and remained strongly desensitized when the second puff was applied 15 s later (Fig. 5A-C)" - Note: the fast rate of desenstization is constent with GluK1-containing KARs Fig.6: "GluK1 expression in OFF-bipolar cells" - "In summary, our results suggest that DB2 and DB3b cells express GluK1 and have desensitizing responses to ATPA (Fig. 5).". Experimental description: "Eyes were obtained from 24 rhesus (Macaca mulatta) and 9 cynomolgous (Macaca fascicularis) macaques of either sex..."
Gene products: GRIK1

Annotated activities:
1. transmitter-gated monoatomic ion channel activity involved in regulation of postsynaptic membrane potential, enabled by GRIK1 [PMID 24872565]
   occurs in: glutamatergic synapse (part of retina) [PMID 24872565]